Pathway figure: Tumor-targeting bacteria engineered to fight cancer
Paper: Tumor-targeting bacteria engineered to fight cancer. Shibin Zhou, et al. Nat Rev Cancer. ;18(12):727-743. PMC6902869, F1
Possible Homo sapiens genes, matched automatically to the figure's text: CD14, TLR4, TLR5, IFNG, IL1B
Possible Mus musculus genes, matched automatically to the figure's text: Cd14, Tlr4, Tlr5, Ifng

Caption: Different bacterial species employ both shared and unique intrinsic mechanisms to destroy cancer. a. Salmonella. (1) Uncontrolled bacterial multiplication can lead to bursting of the invaded tumor cells. Intracellular bacteria may also kill tumor cells by inducing apoptosis or autophagy-. (2) Macrophages and dendritic cells in Salmonella-colonized tumors secrete IL-1β responsible for the antitumor activity. The elevated IL-1β secretion requires both LPS-induced TLR4 signaling and inflammasome activation in macrophage following phagocytosis of Salmonella-damaged tumor cells. (3) LPS elicits TNFα expression through CD14, TLR4 and MyD88,, (4) leading to disruption of the tumor vasculature. (5) Flagellin induces an NK cell-mediated antitumor response dependent on perforin, as well as (6) release of IFNγ, a critical cytokine for both innate and adaptive immunity, from NK cells through a TLR-independent pathway involving IL-18 and Myd88. (7) Flagellin also enhances a TLR5 and CD8+ T cell-dependent antitumor response in a peptide vaccine-based immunotherapeutic setting, and (8) decreases frequency of CD4+CD25+regulatory T cells (Treg). (9) In addition, flagellin can directly suppress tumor cell proliferation through TLR5 signaling. (10) Salmonella induces upregulation of connexin 43 (Cx43),, , leading to gap junction formation between tumor cells and dendritic cells (DC), which promotes transfer and cross-presentation of processed tumor antigenic peptides. (11) Upregulation of Cx43 in tumor cells also reduces expression of the immunosuppressive indoleamine 2,3-dioxygenase (IDO). (12) Both tumor antigen cross-presentation by DC and decreased IDO further activate CD8+ T cells. b. Listeria. (13) Listeria can directly kill tumor cells through the nicotinamide adenine dinucleotide phosphate oxidase (NADPH oxidase)-mediated production of reactive oxygen species (ROS) and intracellular calcium mobilization. (14) The immunogenic tumor cell death caused by high levels of ROS activates CD8+ T cells responsible for eliminating both primary tumors and metastases,. (15) Listeria infects the immunosuppressive MDSC and alters a subpopulation of these cells into an immune-stimulating phenotype characterized by elevated production of IL-12, which is correlated with improved CD8+ T cell and NK cell responses. (16) Listeria vaccine strains also inhibits MDSC and Treg,. c. Clostridia. (17) Direct tumor destruction is caused by a variety of exotoxins secreted by the colonizing clostridia, some of which (e.g. phospholipases, haemolysins, lipases) can damage membrane structures while others are internalized to interfere with critical cellular functions-. (18) Similar to infection by other bacterial species, the clostridial infection results in an initial accumulation of granulocytes and macrophages at the infection site ,. This first line of defense prevents the colonizing bacteria from invading into surrounding normal tissues as well as sufficiently perfused and oxygenized tumor regions,. (19) The cellular response results in elevated cytokines and chemokines that orchestrate a concerted immune response,. Clostridia can also trigger the release of TRAIL from neutrophils, killing cancer cells through activation of apoptosis. (20) At later time points, adaptive immune cells including CD8+ T lymphocytes are recruited to fight cancer.
